MNXR203489: reaction in the MetaNetX namespace

Reaction: 2 oxidized [2Fe-2S]-[ferredoxin] + 2'-N-hydroxynocardicin C + H2O = 2 reduced [2Fe-2S]-[ferredoxin] + nocardicin C + O2
Not balanced or not checked.
Compounds:
- oxidized [2Fe-2S]-[ferredoxin] (MNXM1089881; rheaG:10000)
- 2'-N-hydroxynocardicin C (MNXM164075; chebi:231961), C23H25N4O9, charge -1, SMILES [NH3+][C@H](CCOC1=CC=C([C@@H](NO)C(=O)N[C@H]2CN([C@@H](C(=O)[O-])C3=CC=C(O)C=C3)C2=O)C=C1)C(=O)[O-]
- H2O (WATER; mnx:WATER), H2O, charge 0, SMILES [H]O[H]
- reduced [2Fe-2S]-[ferredoxin] (MNXM1089882; rheaG:10001)
- nocardicin C (MNXM64823; chebi:131948), C23H26N4O8, charge 0, SMILES [NH3+][C@@H](C(=O)N[C@H]1CN([C@@H](C(=O)[O-])C2=CC=C(O)C=C2)C1=O)C1=CC=C(OCC[C@@H]([NH3+])C(=O)[O-])C=C1
- O2 (MNXM735438; chebi:15379), O2, charge 0, SMILES O=O

The same reaction in each source database:
- Rhea 82035: nocardicin C + 2 reduced [2Fe-2S]-[ferredoxin] + O2 + H(+) = 2'-N-hydroxynocardicin C + 2 oxidized [2Fe-2S]-[ferredoxin] + H2O
